Pathway: L-isoleucine biosynthesis
Organism: Shewanella sp. (strain ANA-3)

Class: Amino-acid biosynthesis

Sub-pathway: L-isoleucine from 2-oxobutanoate
Step 3 of 4: Dihydroxy-acid dehydratase, gene ilvD (Shewana3_0358), UniProt A0KS32, EC 4.2.1.9
  (2R)-2,3-dihydroxy-3-methylbutanoate => 3-methyl-2-oxobutanoate + H2O [RHEA:24809]
  (2R,3R)-2,3-dihydroxy-3-methylpentanoate => (S)-3-methyl-2-oxopentanoate + H2O [RHEA:27694]
  Cofactors: [2Fe-2S] cluster, Mg(2+)
  Function: Functions in the biosynthesis of branched-chain amino acids. Catalyzes the dehydration of (2R,3R)-2,3-dihydroxy-3-methylpentanoate (2,3-dihydroxy-3-methylvalerate) into 2-oxo-3-methylpentanoate (2-oxo-3-methylvalerate) and of (2R)-2,3-dihydroxy-3-methylbutanoate (2,3-dihydroxyisovalerate) into 2-oxo-3-methylbutanoate (2-oxoisovalerate), the penultimate precursor to L-isoleucine and L-valine, respectively.
  Evidence for the pathway: by sequence model
